palmitoyl-[acyl-carrier protein],reduced-ferredoxin:oxygen oxidoreductase (4,5 cis-dehydrogenating)
KEGG reaction R11108

Equation
Hexadecanoyl-[acp] + 2 Reduced ferredoxin + Oxygen + 2 H+ <=> (4Z)-Hexadec-4-enoyl-[acyl-carrier protein] + 2 Oxidized ferredoxin + 2 H2O

Compounds
* H2O (C00001, H2O)
* Oxygen (C00007, O2)
* H+ (C00080, H)
* Reduced ferredoxin (C00138)
* Oxidized ferredoxin (C00139)
* Hexadecanoyl-[acp] (C05764, C16H31OSR)
* (4Z)-Hexadec-4-enoyl-[acyl-carrier protein] (C21114)

Substrate-product pairs
* Hexadecanoyl-[acp] / (4Z)-Hexadec-4-enoyl-[acyl-carrier protein] (RC00917)

Enzymes
* acyl-[acyl-carrier-protein] 4-desaturase (EC 1.14.19.11)

Orthologs
* acyl-[acyl-carrier protein] desaturase (FAB2, SSI2, K03921): Arabidopsis FTM1, SSI2, AT3G02610, AT3G02620, AT3G02630, AT5G16230, AT5G16240

Cross-references
* RHEA: 38046
